Reaction: methylmalonyl-CoA [side 1] + Acyl-CoA [side 2] + NADPH [side 1] = CO2 [side 1] + NADP(+) [side 2] + a 2-methyl branched 2,3,4-saturated fatty acyl-CoA [side 2] + CoA [side 2]
Not balanced or not checked. Transport between compartments.

The same reaction in each source database:
- ModelSEED: NADPH [inside] + Methylmalonyl-CoA [inside] + Acyl-CoA [outside] = NADP [outside] + CoA [outside] + CO2 [inside] + Multi-methyl-branched acyl-CoA [outside]

Names: Acyl-CoA:methylmalonyl-CoA C-acyltransferase (decarboxylating,; oxoacyl- and enoyl-reducing); mycocerosate synthase
EC numbers: 2.3.1.111 (mycocerosate synthase)
Source identifiers: ModelSEED rxn06877
MetaNetX MNXR135403
